# Jasplakinolide
KEGG compound C16883
Also called: Jaspamide

Properties
  Formula: C36H45BrN4O6
  Exact mass: 708.2522
  Mol weight: 709.6697

Cross-references
  CAS: 102396-24-7
  PubChem: 135626072
  ChEBI: 66104
  KNApSAcK: C00026975
  PDB-CCD: 9UE[PDBj]
